RBMXL2 (Homo sapiens): relations recorded in Comparative Toxicogenomics Database

RBMXL2 is affected by aflatoxin B1 [PMID 27153756]; benzo[a]pyrene [PMID 27901495]; bisphenol F [PMID 31601247]; cadmium atom [PMID 24376830]; fulvestrant [PMID 31601247]; permethrin [PMID 37047231]; valproic acid [PMID 29154799].